# Btk

Organism: Mus musculus
Source: iPTMnet
Note: the organism is that of the substrates

Substrates (phosphorylation sites) (1):
- Btk (Bruton agammaglobulinemia tyrosine kinase): Y223 (UniProt); PMID 8630736
